G alpha s GDP-GTP exchange signaling ( GPCR Adenosine A2A receptor signaling pathway )

Organism: Homo sapiens
Source: INOH (Pathway Commons 12) P65

References, PMID: 12834807

Steps in order:

1. Binding
Inputs: G alpha s_GDP:(G beta:G gamma) [plasma membrane] + Adenosine A2A receptor [integral component of plasma membrane]
Outputs: Adenosine A2A receptor:G proteins {form 2} [plasma membrane]
Where:
  G alpha s_GDP:(G beta:G gamma) = complex of G alpha s_GDP, G beta:G gamma
  G alpha s_GDP = complex of GDP, G alpha s
  G alpha s: any of GNAS
  G beta:G gamma = complex of G gamma, G beta
  G gamma: any of GNGT2
  G beta: any of GNB5, GNB3
  Adenosine A2A receptor: any of ADORA2A
  Adenosine A2A receptor:G proteins {form 2} = complex of Adenosine A2A receptor, G alpha s_GDP:(G beta:G gamma)
References, PMID: 12834807
Followed by: step 2

2. Gdp-gtp exchange
Inputs: Adenosine A2A receptor:G proteins {form 2}
Outputs: Adenosine A2A receptor:G proteins {form 1}
Compartment: plasma membrane
Where:
  Adenosine A2A receptor:G proteins {form 1} = complex of G alpha s_GTP:(G beta:G gamma), Adenosine A2A receptor
  G alpha s_GTP:(G beta:G gamma) = complex of G beta:G gamma, G alpha s_GTP
  G alpha s_GTP = complex of G alpha s, GTP
References, PMID: 12834807

Participating genes (5): ADORA2A, GNAS, GNB3, GNB5, GNGT2